Pathway figure: LIGHT-driven fibroblast differentiation
Paper: The LIGHT switch: mechanisms of fibroblast pathology in eosinophilic esophagitis. Zoe M. X. Chua, et al. Mucosal Immunol. 2022;15(2):195-197. PMC8866120, F1
Possible Homo sapiens genes, matched automatically to the figure's text: WNT1, WNT2, WNT2B, WNT3, WNT3A, WNT4, WNT6, WNT7A, WNT7B, WNT8A, WNT8B, WNT9A, WNT9B, WNT10A, WNT10B, WNT11, WNT16, WNT5A, WNT5B, TNFSF14, NFKB1, RELA, RELB, REL, NFKB2, SYT1, GORASP1, WNK1, CD40, ARHGEF7, ASCC1, H3P40, TNFRSF14, LTBR, NR4A3

Caption: LIGHT imposes a pro-inflammatory phenotype on esophageal fibroblasts by signaling through HVEM or LTβR. LIGHT-HVEM signaling is proposed to activate the canonical NFkB pathway. In the canonical signaling pathway, adaptor proteins are recruited to form the IKK complex, which degrades the IκB inhibitor, leading to nuclear translocation of NF-kB dimers and gene transcription. In contrast, LIGHT-LTβR signaling is thought to mainly occur via the non-canonical NF-kB pathway. In the non-canonical pathway, ligand binding drives NIK to activate IKKα, which phosphorylates the p100 molecule that is then cleaved to produce p52, which translocates into the nucleus as a heterodimer with RelB, where it promotes pro-inflammatory and anti-homeostatic gene expression. Together, these pathways play a primary role in driving homeostatic fibroblasts towards pathogenic pro-inflammatory fibroblasts in eosinophilic esophagitis.
